Text mining of the figure suggests these Homo sapiens genes: DECR1, KRT7, TAL1, SCLY, TCF19, SPARCL1, CCL3, P4HB

Caption: Metabolic pathway heterologously expressed in recombinant bacteria (e.g., E. coli and H. bluephagenesis) for the synthesis of P4HB and copolymers from related and unrelated C sources. The deletion of endogenous sad and gabD both encoding succinate semialdehyde dehydrogenase reinforces the carbon flux toward 4HB-CoA. PhaA, 3-ketothiolase; PhaB, acetoacetyl-CoA reductase; OgdA, 2-oxo-glutarate dehydrogenase; SucD, succinate semialdehyde dehydrogenase; 4HbD, 4-hydroxybutyrate dehydrogenase; OrfZ, 4HB-CoA transferase; PhaC: PHA synthase.
Paper: Poly(4-Hydroxybutyrate): Current State and Perspectives. Camila Utsunomia, et al. Front Bioeng Biotechnol. 2020;8:257. PMC7147479, F2
Pathway figure: Metabolic pathway heterologously expressed in recombinant bacteria (e.g., E
